# fkh (fork head)

Organism: Drosophila melanogaster
Source: DroID transcription factor to gene interactions

Targets from REDfly-18-JAN-11 (2):
ng1, Kr
